BioModels MODEL1703060000: Ahmad2017 - Genome-scale metabolic model (iGT736) of Geobacillus thermoglucosidasius (C56-YS93) (part 1 of 5)

Ahmad2017 - Genome-scale metabolic model (iGT736) of Geobacillus thermoglucosidasius (C56-YS93)
This model is described in the article:
A Genome Scale Model of Geobacillus thermoglucosidasius (C56-YS93) reveals its biotechnological potential on rice straw hydrolysate
Ahmad Ahmada, Hassan B. Hartmanb, S. Krishnakumara, David A. Fellb, Mark G. Poolmanb, Shireesh Srivastavaa
Journal of Biotechnology
Abstract:
Rice straw is a major crop residue which is burnt in many countries, creating significant air pollution. Thus, alternative routes for disposal of rice straw are needed. Biotechnological treatment of rice straw hydrolysate has potential to convert this agriculture waste into valuable biofuel(s) and platform chemicals. Geobacillus thermoglucosidasius is a thermophile with properties specially suited for use as a biocatalyst in lignocellulosic bioprocesses, such as high optimal temperature and tolerance to high levels of ethanol. However, the capabilities of Geobacillus thermoglucosidasius to utilize sugars in rice straw hydrolysate for making bioethanol and other platform chemicals have not been fully explored. In this work, we have created a genome scale metabolic model (denoted iGT736) of the organism containing 736 gene products, 1159 reactions and 1163 metabolites. The model was validated both by purely theoretical approaches and by comparing the behaviour of the model to previously published experimental results. The model was then used to determine the yields of a variety of platform chemicals from glucose and xylose — two primary sugars in rice straw hydrolysate. A comparison with results from a model of Escherichia coli shows that Geobacillus thermoglucosidasius is capable of producing a wider range of products, and that for the products also produced by Escherichia coli, the yields are comparable. We also discuss strategies to utilise arabinose, a minor component of rice straw hydrolysate, and propose additional reactions to lead to the synthesis of xylitol, not currently produced by Geobacillus thermoglucosidasius. Our results provide additional motivation for the current exploration of the industrial potential of Geobacillus thermoglucosidasius and we make our model publicly available to aid the development of metabolic engineering strategies for this organism.

Compartments: DefaultCompartment (size 1)

Species
- 1-AMINO-PROPAN-2-OL: symbol met_0; initial 1e-07
- 1-KETO-2-METHYLVALERATE: symbol met_1; initial 1e-07
- 1-L-MYO-INOSITOL-1-P: symbol met_2; initial 1e-07
- 10-FORMYL-THF: symbol met_3; initial 1e-07
- 13-Methyl-tetradecanoic Acid: symbol met_4; initial 1e-07
- 15-Methyl-hexadecanoic Acid: symbol met_5; initial 1e-07
- 2-3-DIHYDROXYBENZOATE: symbol met_6; initial 1e-07
- 2-ACETO-2-HYDROXY-BUTYRATE: symbol met_7; initial 1e-07
- 2-ACETO-LACTATE: symbol met_8; initial 1e-07
- 2-AMINOACRYLATE: symbol met_9; initial 1e-07
- 2-C-METHYL-D-ERYTHRITOL-4-PHOSPHATE: symbol met_10; initial 1e-07
- 2-D-THREO-HYDROXY-3-CARBOXY-ISOCAPROATE: symbol met_11; initial 1e-07
- 2-DEHYDRO-3-DEOXY-D-GLUCONATE: symbol met_12; initial 1e-07
- 2-DEHYDROPANTOATE: symbol met_13; initial 1e-07
- 2-DEOXYRIBOSE: symbol met_14; initial 1e-07
- 2-HYDROXY-3-KETO-5-METHYLTHIO-1-PHOSPHOP: symbol met_15; initial 1e-07
- 2-KETO-3-DEOXY-6-P-GLUCONATE: symbol met_16; initial 1e-07
- 2-KETO-3-METHYL-VALERATE: symbol met_17; initial 1e-07
- 2-KETO-GLUTARAMATE: symbol met_18; initial 1e-07
- 2-KETO-ISOVALERATE: symbol met_19; initial 1e-07
- 2-KETOGLUTARATE: symbol met_20; initial 1e-07
- 2-METHYL-3-HYDROXY-BUTYRYL-COA: symbol met_21; initial 1e-07
- 2-METHYL-ACETO-ACETYL-COA: symbol met_22; initial 1e-07
- 2-METHYL-BUTYRYL-COA: symbol met_23; initial 1e-07
- 2-METHYLMALEATE: symbol met_24; initial 1e-07
- 2-OXOBUTANOATE: symbol met_25; initial 1e-07
- 2-Octenoyl-ACPs: symbol met_26; initial 1e-07
- 2-PG: symbol met_27; initial 1e-07
- 2-PHOSPHO-4-CYTIDINE-5-DIPHOSPHO-2-C-MET: symbol met_28; initial 1e-07
- 2-TRANS6-TRANS-FARNESAL: symbol met_29; initial 1e-07
- 23-DIPHOSPHOGLYCERATE: symbol met_30; initial 1e-07
- 24DINH2-PENTANOATE: symbol met_31; initial 1e-07
- 25-DIDEHYDRO-D-GLUCONATE: symbol met_32; initial 1e-07
- 2C-METH-D-ERYTHRITOL-CYCLODIPHOSPHATE: symbol met_33; initial 1e-07
- 2H6OH2-4DIENOATE: symbol met_34; initial 1e-07
- 2K-4CH3-PENTANOATE: symbol met_35; initial 1e-07
- 3-4-DIHYDROXYBENZOATE: symbol met_36; initial 1e-07
- 3-5-ADP: symbol met_37; initial 1e-07
- 3-BETA-D-GLUCOSYLGLUCOSE: symbol met_38; initial 1e-07
- 3-CARBOXY-3-HYDROXY-ISOCAPROATE: symbol met_39; initial 1e-07
- 3-DEHYDRO-SHIKIMATE: symbol met_40; initial 1e-07
- 3-DEOXY-D-ARABINO-HEPTULOSONATE-7-P: symbol met_41; initial 1e-07
- 3-ENOLPYRUVYL-SHIKIMATE-5P: symbol met_42; initial 1e-07
- 3-HYDROXY-3-METHYL-GLUTARYL-COA: symbol met_43; initial 1e-07
- 3-HYDROXY-5917-TRIOXO-45910-DISECOA: symbol met_44; initial 1e-07
- 3-HYDROXY-DOCOSAPENTAENOYL-ACP: symbol met_45; initial 1e-07
- 3-HYDROXY-ISOVALERYL-COA: symbol met_46; initial 1e-07
- 3-HYDROXYADIPYL-COA: symbol met_47; initial 1e-07
- 3-Hydroxy-octanoyl-ACPs: symbol met_48; initial 1e-07
- 3-KETO-ADIPYL-COA: symbol met_49; initial 1e-07
- 3-KETOBUTYRATE: symbol met_50; initial 1e-07
- 3-MERCAPTO-PYRUVATE: symbol met_51; initial 1e-07
- 3-METHYL-CROTONYL-COA: symbol met_52; initial 1e-07
- 3-OXO-EICOSAPENTAENOYL-ACP: symbol met_53; initial 1e-07
- 3-OXOPALMITOYL-COA: symbol met_54; initial 1e-07
- 3-Oxo-octanoyl-ACPs: symbol met_55; initial 1e-07
- 3-P-HYDROXYPYRUVATE: symbol met_56; initial 1e-07
- 3-P-SERINE: symbol met_57; initial 1e-07
- 3-PHENYLPROPIONATE: symbol met_58; initial 1e-07
- 3-SULFOCATECHOL: symbol met_59; initial 1e-07
- 3-UREIDO-ISOBUTYRATE: symbol met_60; initial 1e-07
- 3-UREIDO-PROPIONATE: symbol met_61; initial 1e-07
- 3-methylcrotonoyl-CoA-carbon-dioxide: symbol met_62; initial 1e-07
- 3-oxo-arachidoyl-ACPs: symbol met_63; initial 1e-07
- 3-oxo-cerotoyl-ACPs: symbol met_64; initial 1e-07
- 3-oxo-dodecanoyl-ACPs: symbol met_65; initial 1e-07
- 3-oxo-hexanoyl-ACPs: symbol met_66; initial 1e-07
- 3-oxo-lignoceroyl-ACPs: symbol met_67; initial 1e-07
- 3-oxo-palmitoyl-ACPs: symbol met_68; initial 1e-07
- 3-oxo-stearoyl-ACPs: symbol met_69; initial 1e-07
- 34-DIHYDROXYPHENYLACETALDEHYDE: symbol met_70; initial 1e-07
- 3OH-4P-OH-ALPHA-KETOBUTYRATE: symbol met_71; initial 1e-07
- 4-AMINO-4-DEOXYCHORISMATE: symbol met_72; initial 1e-07
- 4-AMINO-BUTYRATE: symbol met_73; initial 1e-07
- 4-CYTIDINE-5-DIPHOSPHO-2-C: symbol met_74; initial 1e-07
- 4-GUANIDO-BUTYRAMIDE: symbol met_75; initial 1e-07
- 4-HYDROXY-2-KETOVALERATE: symbol met_76; initial 1e-07
- 4-HYDROXY-BUTYRATE: symbol met_77; initial 1e-07
- 4-HYDROXY-L-PROLINE: symbol met_78; initial 1e-07
- 4-HYDROXYPHENYLACETATE: symbol met_79; initial 1e-07
- 4-IMIDAZOLEACETATE: symbol met_80; initial 1e-07
- 4-IMIDAZOLONE-5-PROPIONATE: symbol met_81; initial 1e-07
- 4-METHYLCATECHOL: symbol met_82; initial 1e-07
- 4-P-PANTOTHENATE: symbol met_83; initial 1e-07
- 4-PHOSPHONOOXY-THREONINE: symbol met_84; initial 1e-07
- 5-10-METHENYL-THF: symbol met_85; initial 1e-07
- 5-AMINO-LEVULINATE: symbol met_86; initial 1e-07
- 5-AMINOPENTANOATE: symbol met_87; initial 1e-07
- 5-FORMYL-THF: symbol met_88; initial 1e-07
- 5-HYDROXY-CTP: symbol met_89; initial 1e-07
- 5-HYDROXYINDOLE_ACETALDEHYDE: symbol met_90; initial 1e-07
- 5-HYDROXYINDOLE_ACETATE: symbol met_91; initial 1e-07
- 5-METHYL-THF: symbol met_92; initial 1e-07
- 5-METHYLTHIOADENOSINE: symbol met_93; initial 1e-07
- 5-P-BETA-D-RIBOSYL-AMINE: symbol met_94; initial 1e-07
- 5-P-RIBOSYL-N-FORMYLGLYCINEAMIDE: symbol met_95; initial 1e-07
- 5-PHOSPHO-RIBOSYL-GLYCINEAMIDE: symbol met_96; initial 1e-07
- 5-PHOSPHORIBOSYL-5-AMINOIMIDAZOLE: symbol met_97; initial 1e-07
- 5-PHOSPHORIBOSYL-N-FORMYLGLYCINEAMIDINE: symbol met_98; initial 1e-07
- 5Z8Z11Z14Z17Z-EICOSAPENTAENOATE: symbol met_99; initial 1e-07
- 7-8-DIHYDROPTEROATE: symbol met_100; initial 1e-07
- 7-AMINOMETHYL-7-DEAZAGUANINE: symbol met_101; initial 1e-07
- 7-CYANO-7-DEAZAGUANINE: symbol met_102; initial 1e-07
- 8-AMINO-7-OXONONANOATE: symbol met_103; initial 1e-07
- ACET: initial 1e-07
- ACETALD: initial 1e-07
- ACETAMIDE: initial 1e-07
- ACETOACETYL-COA: symbol met_107; initial 1e-07
- ACETONE: initial 1e-07
- ACETYL-COA: symbol met_109; initial 1e-07
- ACETYL-D-GLUCOSAMINYLDIPHOSPHO-UNDECAPRE: symbol met_110; initial 1e-07
- ACETYL-GLU: symbol met_111; initial 1e-07
- ACETYL-P: symbol met_112; initial 1e-07
- ACETYLSERINE: initial 1e-07
- ACRYLAMIDE: initial 1e-07
- ACRYLATE: initial 1e-07
- ACRYLYL-COA: symbol met_116; initial 1e-07
- ADENINE: initial 1e-07
- ADENOSINE: initial 1e-07
- ADENOSYL-HOMO-CYS: symbol met_119; initial 1e-07
- ADENOSYLCOBALAMIN: initial 1e-07
- ADENOSYLCOBALAMIN-5-P: symbol met_121; initial 1e-07
- ADENOSYLCOBINAMIDE: initial 1e-07
- ADENOSYLCOBINAMIDE-GDP: symbol met_123; initial 1e-07
- ADENOSYLCOBINAMIDE-P: symbol met_124; initial 1e-07
- ADENYLOSUCC: initial 1e-07
- ADP: initial 1e-07
- ADP-D-GLUCOSE: symbol met_127; initial 1e-07
- AGMATHINE: initial 1e-07
- AICAR: initial 1e-07
- ALL-TRANS-HEPTAPRENYL-DIPHOSPHATE: symbol met_130; initial 1e-07
- ALLYSINE: initial 1e-07
- ALPHA-RIBAZOLE-5-P: symbol met_132; initial 1e-07
- AMINO-HYDROXYMETHYL-METHYL-PYR-P: symbol met_133; initial 1e-07
- AMINO-HYDROXYMETHYL-METHYLPYRIMIDINE-PP: symbol met_134; initial 1e-07
- AMINO-OH-HYDROXYMETHYL-DIHYDROPTERIDINE: symbol met_135; initial 1e-07
- AMINO-RIBOSYLAMINO-1H-3H-PYR-DIONE: symbol met_136; initial 1e-07
- AMMONIA: initial 1e-07
- AMMONIUM: initial 1e-07
- AMP: initial 1e-07
- ANDROST4ENE: initial 1e-07
- ANTHRANILATE: initial 1e-07
- APS: initial 1e-07
- ARG: initial 1e-07
- ARSENATE: initial 1e-07
- ASCORBATE: initial 1e-07
- ASN: initial 1e-07
- ATP: initial 1e-07
- Apo-3-methylcrotonoyl-CoA-carbon-dioxide: symbol met_148; initial 1e-07
- Arachidoyl-ACPs: symbol met_149; initial 1e-07
- B-ALANINE: symbol met_150; initial 1e-07
- BCAA-dehydrogenase-2MP-DH-lipoyl: symbol met_151; initial 1e-07
- BCAA-dehydrogenase-DH-lipoyl: symbol met_152; initial 1e-07
- BCAA-dehydrogenase-lipoyl: symbol met_153; initial 1e-07
- BENZALDEHYDE: initial 1e-07
- BENZOATE: initial 1e-07
- BETAINE: initial 1e-07
- BETAINE-ALDEHYDE-HYDRATE: symbol met_157; initial 1e-07
- BETAINE_ALDEHYDE: initial 1e-07
- BIOPTERIN: initial 1e-07
- BIOTIN: initial 1e-07
- BUTANAL: initial 1e-07
- BUTANOL: initial 1e-07
- BUTYRIC_ACID: initial 1e-07
- BUTYRYL-COA: symbol met_164; initial 1e-07
- BUTYRYL-P: symbol met_165; initial 1e-07
- Behenoyl-ACPs: symbol met_166; initial 1e-07
- Beta-D-Fructofuranosides: symbol met_167; initial 1e-07
- C-DI-GMP: symbol met_168; initial 1e-07
- C3: initial 1e-07
- C4: initial 1e-07
- C6: initial 1e-07
- CAFFEOYL-COA: symbol met_172; initial 1e-07
- CAMP: initial 1e-07
- CANAVANINE: initial 1e-07
- CANAVANINOSUCCINATE: initial 1e-07
- CARBAMOYL-P: symbol met_176; initial 1e-07
- CARBAMYUL-L-ASPARTATE: symbol met_177; initial 1e-07
- CARBON-DIOXIDE: symbol met_178; initial 1e-07
- CARBON-MONOXIDE: symbol met_179; initial 1e-07
- CARBOXYETHYL-3-5-CYCLOHEXADIENE-1-2-DIOL: symbol met_180; initial 1e-07
- CARBOXYPHENYLAMINO-DEOXYRIBULOSE-P: symbol met_181; initial 1e-07
- CATECHOL: initial 1e-07
- CDP: initial 1e-07
- CDPdag: initial 1e-07
- CDPdag_15iso: initial 1e-07
- CDPdag_16iso: initial 1e-07
- CDPdag_17iso: initial 1e-07
- CH3-MALONATE-S-ALD: symbol met_188; initial 1e-07
- CH33ADO: initial 1e-07
- CHOCOLA_A: initial 1e-07
- CHORISMATE: initial 1e-07
- CIS-ACONITATE: symbol met_192; initial 1e-07
- CIT: initial 1e-07
- CLPN: initial 1e-07
- CLPN_15iso: initial 1e-07
- CLPN_16iso: initial 1e-07
- CLPN_17iso: initial 1e-07
- CMP: initial 1e-07
- CMP-N-ACETYL-NEURAMINATE: symbol met_199; initial 1e-07
- CO+2: symbol met_200; initial 1e-07
- CO-A: symbol met_201; initial 1e-07
- COA-GROUP: symbol met_202; initial 1e-07
- COB-I-ALAMIN: symbol met_203; initial 1e-07
- COBALT-FACTOR-III: symbol met_204; initial 1e-07
- COBALT-SIROHYDROCHLORIN: symbol met_205; initial 1e-07
- COBINAMIDE: initial 1e-07
- COPROPORPHYRINOGEN_III: initial 1e-07
- CPD-10188: symbol met_208; initial 1e-07
- CPD-10189: symbol met_209; initial 1e-07
- CPD-10267: symbol met_210; initial 1e-07
- CPD-10284: symbol met_211; initial 1e-07
- CPD-10330: symbol met_212; initial 1e-07
- CPD-10472: symbol met_213; initial 1e-07
- CPD-10490: symbol met_214; initial 1e-07
- CPD-10505: symbol met_215; initial 1e-07
- CPD-10546: symbol met_216; initial 1e-07
- CPD-10588: symbol met_217; initial 1e-07
- CPD-10600: symbol met_218; initial 1e-07
- CPD-1063: symbol met_219; initial 1e-07
- CPD-10660: symbol met_220; initial 1e-07
- CPD-1067: symbol met_221; initial 1e-07
- CPD-10796: symbol met_222; initial 1e-07
- CPD-10797: symbol met_223; initial 1e-07
- CPD-108: symbol met_224; initial 1e-07
- CPD-1083: symbol met_225; initial 1e-07
- CPD-10832: symbol met_226; initial 1e-07
- CPD-1084: symbol met_227; initial 1e-07
- CPD-1086: symbol met_228; initial 1e-07
- CPD-1091: symbol met_229; initial 1e-07
- CPD-1099: symbol met_230; initial 1e-07
- CPD-110: symbol met_231; initial 1e-07
- CPD-1105: symbol met_232; initial 1e-07
- CPD-111: symbol met_233; initial 1e-07
- CPD-11281: symbol met_234; initial 1e-07
- CPD-1130: symbol met_235; initial 1e-07
- CPD-11444: symbol met_236; initial 1e-07
- CPD-11497: symbol met_237; initial 1e-07
- CPD-11519: symbol met_238; initial 1e-07
- CPD-11520: symbol met_239; initial 1e-07
- CPD-11523: symbol met_240; initial 1e-07
- CPD-11524: symbol met_241; initial 1e-07
- CPD-11527: symbol met_242; initial 1e-07
- CPD-11528: symbol met_243; initial 1e-07
- CPD-1162: symbol met_244; initial 1e-07
- CPD-11763: symbol met_245; initial 1e-07
- CPD-11770: symbol met_246; initial 1e-07
- CPD-1181: symbol met_247; initial 1e-07
- CPD-11876: symbol met_248; initial 1e-07
- CPD-11878: symbol met_249; initial 1e-07
- CPD-11879: symbol met_250; initial 1e-07
- CPD-11997: symbol met_251; initial 1e-07
- CPD-11998: symbol met_252; initial 1e-07
- CPD-12116: symbol met_253; initial 1e-07
- CPD-12117: symbol met_254; initial 1e-07
- CPD-12118: symbol met_255; initial 1e-07
- CPD-12124: symbol met_256; initial 1e-07
- CPD-12125: symbol met_257; initial 1e-07
- CPD-12126: symbol met_258; initial 1e-07
- CPD-12166: symbol met_259; initial 1e-07
- CPD-12173: symbol met_260; initial 1e-07
- CPD-12175: symbol met_261; initial 1e-07
- CPD-12199: symbol met_262; initial 1e-07
- CPD-12230: symbol met_263; initial 1e-07
- CPD-12231: symbol met_264; initial 1e-07
- CPD-12258: symbol met_265; initial 1e-07
- CPD-12259: symbol met_266; initial 1e-07
- CPD-12261: symbol met_267; initial 1e-07
- CPD-12279: symbol met_268; initial 1e-07
- CPD-12295: symbol met_269; initial 1e-07
- CPD-12297: symbol met_270; initial 1e-07
- CPD-12303: symbol met_271; initial 1e-07
- CPD-12304: symbol met_272; initial 1e-07
- CPD-12305: symbol met_273; initial 1e-07
- CPD-12306: symbol met_274; initial 1e-07
- CPD-12307: symbol met_275; initial 1e-07
- CPD-12308: symbol met_276; initial 1e-07
- CPD-12309: symbol met_277; initial 1e-07
- CPD-12310: symbol met_278; initial 1e-07
- CPD-12311: symbol met_279; initial 1e-07
- CPD-12377: symbol met_280; initial 1e-07
- CPD-1241: symbol met_281; initial 1e-07
- CPD-1243: symbol met_282; initial 1e-07
- CPD-1244: symbol met_283; initial 1e-07
- CPD-12443: symbol met_284; initial 1e-07
- CPD-12575: symbol met_285; initial 1e-07
- CPD-12585: symbol met_286; initial 1e-07
- CPD-12676: symbol met_287; initial 1e-07
- CPD-12677: symbol met_288; initial 1e-07
- CPD-12706: symbol met_289; initial 1e-07
- CPD-1301: symbol met_290; initial 1e-07
- CPD-1302: symbol met_291; initial 1e-07
- CPD-13034: symbol met_292; initial 1e-07
- CPD-13172: symbol met_293; initial 1e-07
- CPD-13174: symbol met_294; initial 1e-07
- CPD-13339: symbol met_295; initial 1e-07
- CPD-13357: symbol met_296; initial 1e-07
- CPD-13462: symbol met_297; initial 1e-07
- CPD-13469: symbol met_298; initial 1e-07
- CPD-13524: symbol met_299; initial 1e-07
- CPD-13534: symbol met_300; initial 1e-07
- CPD-13575: symbol met_301; initial 1e-07
- CPD-13576: symbol met_302; initial 1e-07
- CPD-13578: symbol met_303; initial 1e-07
- CPD-13680: symbol met_304; initial 1e-07
- CPD-13694: symbol met_305; initial 1e-07
- CPD-13695: symbol met_306; initial 1e-07
- CPD-13699: symbol met_307; initial 1e-07
- CPD-13700: symbol met_308; initial 1e-07
- CPD-13704: symbol met_309; initial 1e-07
- CPD-13708: symbol met_310; initial 1e-07
- CPD-13709: symbol met_311; initial 1e-07
- CPD-13711: symbol met_312; initial 1e-07
- CPD-13712: symbol met_313; initial 1e-07
- CPD-13713: symbol met_314; initial 1e-07
- CPD-13717: symbol met_315; initial 1e-07
- CPD-13722: symbol met_316; initial 1e-07
- CPD-13754: symbol met_317; initial 1e-07
- CPD-13755: symbol met_318; initial 1e-07
- CPD-13757: symbol met_319; initial 1e-07
- CPD-13758: symbol met_320; initial 1e-07
- CPD-13851: symbol met_321; initial 1e-07
- CPD-14018: symbol met_322; initial 1e-07
- CPD-14165: symbol met_323; initial 1e-07
- CPD-14268: symbol met_324; initial 1e-07
- CPD-14269: symbol met_325; initial 1e-07
- CPD-14298: symbol met_326; initial 1e-07
- CPD-14419: symbol met_327; initial 1e-07
- CPD-14422: symbol met_328; initial 1e-07
- CPD-14423: symbol met_329; initial 1e-07
- CPD-14424: symbol met_330; initial 1e-07
- CPD-14443: symbol met_331; initial 1e-07
- CPD-14447: symbol met_332; initial 1e-07
- CPD-14553: symbol met_333; initial 1e-07
- CPD-14675: symbol met_334; initial 1e-07
- CPD-14772: symbol met_335; initial 1e-07
- CPD-14808: symbol met_336; initial 1e-07
- CPD-14828: symbol met_337; initial 1e-07
- CPD-14926: symbol met_338; initial 1e-07
- CPD-14927: symbol met_339; initial 1e-07
- CPD-14928: symbol met_340; initial 1e-07
- CPD-14931: symbol met_341; initial 1e-07
- CPD-14932: symbol met_342; initial 1e-07
- CPD-14965: symbol met_343; initial 1e-07
- CPD-15056: symbol met_344; initial 1e-07
- CPD-15152: symbol met_345; initial 1e-07
- CPD-15153: symbol met_346; initial 1e-07
- CPD-15163: symbol met_347; initial 1e-07
- CPD-15182: symbol met_348; initial 1e-07
- CPD-15184: symbol met_349; initial 1e-07
- CPD-15240: symbol met_350; initial 1e-07
- CPD-15244: symbol met_351; initial 1e-07
- CPD-15318: symbol met_352; initial 1e-07
- CPD-15377: symbol met_353; initial 1e-07
- CPD-15382: symbol met_354; initial 1e-07
- CPD-15435: symbol met_355; initial 1e-07
- CPD-15521: symbol met_356; initial 1e-07
- CPD-15522: symbol met_357; initial 1e-07
- CPD-15530: symbol met_358; initial 1e-07
- CPD-15566: symbol met_359; initial 1e-07
- CPD-15567: symbol met_360; initial 1e-07
- CPD-15568: symbol met_361; initial 1e-07
- CPD-15586: symbol met_362; initial 1e-07
- CPD-15616: symbol met_363; initial 1e-07
- CPD-15633: symbol met_364; initial 1e-07
- CPD-15652: symbol met_365; initial 1e-07
- CPD-15653: symbol met_366; initial 1e-07
- CPD-15654: symbol met_367; initial 1e-07
- CPD-15655: symbol met_368; initial 1e-07
- CPD-15656: symbol met_369; initial 1e-07
- CPD-15657: symbol met_370; initial 1e-07
- CPD-15658: symbol met_371; initial 1e-07
- CPD-15661: symbol met_372; initial 1e-07
- CPD-15662: symbol met_373; initial 1e-07
- CPD-15663: symbol met_374; initial 1e-07
- CPD-15666: symbol met_375; initial 1e-07
- CPD-15667: symbol met_376; initial 1e-07
- CPD-15668: symbol met_377; initial 1e-07
- CPD-15675: symbol met_378; initial 1e-07
- CPD-15676: symbol met_379; initial 1e-07
- CPD-15677: symbol met_380; initial 1e-07
- CPD-15678: symbol met_381; initial 1e-07
- CPD-15686: symbol met_382; initial 1e-07
- CPD-15687: symbol met_383; initial 1e-07
- CPD-15688: symbol met_384; initial 1e-07
- CPD-15690: symbol met_385; initial 1e-07
- CPD-15691: symbol met_386; initial 1e-07
- CPD-15692: symbol met_387; initial 1e-07
- CPD-15699: symbol met_388; initial 1e-07
- CPD-15709: symbol met_389; initial 1e-07
- CPD-15711: symbol met_390; initial 1e-07
- CPD-15712: symbol met_391; initial 1e-07
- CPD-15818: symbol met_392; initial 1e-07
- CPD-15830: symbol met_393; initial 1e-07
- CPD-15895: symbol met_394; initial 1e-07
- CPD-159: symbol met_395; initial 1e-07
- CPD-15924: symbol met_396; initial 1e-07
- CPD-15999: symbol met_397; initial 1e-07
- CPD-16: symbol met_398; initial 1e-07
- CPD-16013: symbol met_399; initial 1e-07
- CPD-16015: symbol met_400; initial 1e-07
- CPD-16549: symbol met_401; initial 1e-07
- CPD-16551: symbol met_402; initial 1e-07
- CPD-16566: symbol met_403; initial 1e-07
- CPD-16567: symbol met_404; initial 1e-07
- CPD-170: symbol met_405; initial 1e-07
- CPD-173: symbol met_406; initial 1e-07
- CPD-1771: symbol met_407; initial 1e-07
- CPD-18: symbol met_408; initial 1e-07
- CPD-191: symbol met_409; initial 1e-07
- CPD-194: symbol met_410; initial 1e-07
- CPD-195: symbol met_411; initial 1e-07
- CPD-196: symbol met_412; initial 1e-07
- CPD-207: symbol met_413; initial 1e-07
- CPD-209: symbol met_414; initial 1e-07
- CPD-216: symbol met_415; initial 1e-07
- CPD-217: symbol met_416; initial 1e-07
- CPD-2183: symbol met_417; initial 1e-07
- CPD-223: symbol met_418; initial 1e-07
- CPD-233: symbol met_419; initial 1e-07
- CPD-26: symbol met_420; initial 1e-07
- CPD-289: symbol met_421; initial 1e-07
- CPD-2961: symbol met_422; initial 1e-07
- CPD-299: symbol met_423; initial 1e-07
- CPD-30: symbol met_424; initial 1e-07
- CPD-302: symbol met_425; initial 1e-07
- CPD-31: symbol met_426; initial 1e-07
- CPD-316: symbol met_427; initial 1e-07
- CPD-317: symbol met_428; initial 1e-07
- CPD-329: symbol met_429; initial 1e-07
- CPD-330: symbol met_430; initial 1e-07
- CPD-341: symbol met_431; initial 1e-07
- CPD-347: symbol met_432; initial 1e-07
- CPD-3486: symbol met_433; initial 1e-07
- CPD-35: symbol met_434; initial 1e-07
- CPD-3617: symbol met_435; initial 1e-07
- CPD-3618: symbol met_436; initial 1e-07
- CPD-366: symbol met_437; initial 1e-07
- CPD-367: symbol met_438; initial 1e-07
- CPD-369: symbol met_439; initial 1e-07
- CPD-3706: symbol met_440; initial 1e-07
- CPD-3707: symbol met_441; initial 1e-07
- CPD-3708: symbol met_442; initial 1e-07
- CPD-3709: symbol met_443; initial 1e-07
- CPD-371: symbol met_444; initial 1e-07
- CPD-3711: symbol met_445; initial 1e-07
- CPD-3713: symbol met_446; initial 1e-07
- CPD-3724: symbol met_447; initial 1e-07
- CPD-3725: symbol met_448; initial 1e-07
- CPD-3744: symbol met_449; initial 1e-07
- CPD-3745: symbol met_450; initial 1e-07
- CPD-3762: symbol met_451; initial 1e-07
- CPD-3766: symbol met_452; initial 1e-07
- CPD-377: symbol met_453; initial 1e-07
- CPD-380: symbol met_454; initial 1e-07
- CPD-397: symbol met_455; initial 1e-07
- CPD-4211: symbol met_456; initial 1e-07
- CPD-444: symbol met_457; initial 1e-07
- CPD-463: symbol met_458; initial 1e-07
- CPD-466: symbol met_459; initial 1e-07
- CPD-469: symbol met_460; initial 1e-07
- CPD-471: symbol met_461; initial 1e-07
- CPD-479: symbol met_462; initial 1e-07
- CPD-501: symbol met_463; initial 1e-07
- CPD-507: symbol met_464; initial 1e-07
- CPD-558: symbol met_465; initial 1e-07
- CPD-560: symbol met_466; initial 1e-07
- CPD-564: symbol met_467; initial 1e-07
- CPD-578: symbol met_468; initial 1e-07
- CPD-5802: symbol met_469; initial 1e-07
- CPD-582: symbol met_470; initial 1e-07
- CPD-5881: symbol met_471; initial 1e-07
- CPD-592: symbol met_472; initial 1e-07
- CPD-5923: symbol met_473; initial 1e-07
- CPD-602: symbol met_474; initial 1e-07
- CPD-606: symbol met_475; initial 1e-07
- CPD-609: symbol met_476; initial 1e-07
- CPD-62: symbol met_477; initial 1e-07
- CPD-642: symbol met_478; initial 1e-07
- CPD-643: symbol met_479; initial 1e-07
- CPD-6442: symbol met_480; initial 1e-07
- CPD-645: symbol met_481; initial 1e-07
- CPD-650: symbol met_482; initial 1e-07
- CPD-651: symbol met_483; initial 1e-07
- CPD-66: symbol met_484; initial 1e-07
- CPD-661: symbol met_485; initial 1e-07
- CPD-662: symbol met_486; initial 1e-07
- CPD-665: symbol met_487; initial 1e-07
- CPD-667: symbol met_488; initial 1e-07
- CPD-67: symbol met_489; initial 1e-07
- CPD-6701: symbol met_490; initial 1e-07
- CPD-6702: symbol met_491; initial 1e-07
- CPD-671: symbol met_492; initial 1e-07
- CPD-672: symbol met_493; initial 1e-07
- CPD-674: symbol met_494; initial 1e-07
- CPD-675: symbol met_495; initial 1e-07
- CPD-6761: symbol met_496; initial 1e-07
- CPD-678: symbol met_497; initial 1e-07
- CPD-679: symbol met_498; initial 1e-07
- CPD-68: symbol met_499; initial 1e-07
- CPD-686: symbol met_500; initial 1e-07
- CPD-687: symbol met_501; initial 1e-07
- CPD-688: symbol met_502; initial 1e-07
- CPD-689: symbol met_503; initial 1e-07
- CPD-690: symbol met_504; initial 1e-07
- CPD-691: symbol met_505; initial 1e-07
- CPD-694: symbol met_506; initial 1e-07
- CPD-6972: symbol met_507; initial 1e-07
- CPD-7000: symbol met_508; initial 1e-07
- CPD-702: symbol met_509; initial 1e-07
- CPD-703: symbol met_510; initial 1e-07
- CPD-7031: symbol met_511; initial 1e-07
- CPD-7032: symbol met_512; initial 1e-07
- CPD-7033: symbol met_513; initial 1e-07
- CPD-7035: symbol met_514; initial 1e-07
- CPD-71: symbol met_515; initial 1e-07
- CPD-7100: symbol met_516; initial 1e-07
- CPD-72: symbol met_517; initial 1e-07
- CPD-7221: symbol met_518; initial 1e-07
- CPD-7222: symbol met_519; initial 1e-07
- CPD-763: symbol met_520; initial 1e-07
- CPD-7671: symbol met_521; initial 1e-07
- CPD-7672: symbol met_522; initial 1e-07
- CPD-7695: symbol met_523; initial 1e-07
- CPD-782: symbol met_524; initial 1e-07
- CPD-784: symbol met_525; initial 1e-07
- CPD-785: symbol met_526; initial 1e-07
- CPD-787: symbol met_527; initial 1e-07
- CPD-8123: symbol met_528; initial 1e-07
- CPD-8180: symbol met_529; initial 1e-07
- CPD-822: symbol met_530; initial 1e-07
- CPD-824: symbol met_531; initial 1e-07
- CPD-8259: symbol met_532; initial 1e-07
- CPD-8268: symbol met_533; initial 1e-07
- CPD-85: symbol met_534; initial 1e-07
- CPD-8534: symbol met_535; initial 1e-07
- CPD-8624: symbol met_536; initial 1e-07
- CPD-8625: symbol met_537; initial 1e-07
- CPD-8720: symbol met_538; initial 1e-07
- CPD-8742: symbol met_539; initial 1e-07
- CPD-8781: symbol met_540; initial 1e-07
- CPD-8782: symbol met_541; initial 1e-07
- CPD-8978: symbol met_542; initial 1e-07
- CPD-8999: symbol met_543; initial 1e-07
- CPD-9040: symbol met_544; initial 1e-07
- CPD-9041: symbol met_545; initial 1e-07
- CPD-9042: symbol met_546; initial 1e-07
- CPD-9049: symbol met_547; initial 1e-07
- CPD-928: symbol met_548; initial 1e-07
- CPD-9407: symbol met_549; initial 1e-07
- CPD-9451: symbol met_550; initial 1e-07
- CPD-9569: symbol met_551; initial 1e-07
- CPD-9646: symbol met_552; initial 1e-07
- CPD-9699: symbol met_553; initial 1e-07
- CPD-9700: symbol met_554; initial 1e-07
- CPD-9718: symbol met_555; initial 1e-07
- CPD-9923: symbol met_556; initial 1e-07
- CPD-9924: symbol met_557; initial 1e-07
- CPD-9925: symbol met_558; initial 1e-07
- CPD-9956: symbol met_559; initial 1e-07
- CPD-9998: symbol met_560; initial 1e-07
- CPD-9999: symbol met_561; initial 1e-07
- CPD0-1027: symbol met_562; initial 1e-07
- CPD0-1081: symbol met_563; initial 1e-07
- CPD0-1082: symbol met_564; initial 1e-07
- CPD0-1083: symbol met_565; initial 1e-07
- CPD0-1112: symbol met_566; initial 1e-07
- CPD0-1123: symbol met_567; initial 1e-07
- CPD0-1133: symbol met_568; initial 1e-07
- CPD0-1163: symbol met_569; initial 1e-07
- CPD0-1456: symbol met_570; initial 1e-07
- CPD0-181: symbol met_571; initial 1e-07
- CPD0-1958: symbol met_572; initial 1e-07
- CPD0-2015: symbol met_573; initial 1e-07
- CPD0-2030: symbol met_574; initial 1e-07
- CPD0-2105: symbol met_575; initial 1e-07
- CPD0-2106: symbol met_576; initial 1e-07
- CPD0-2108: symbol met_577; initial 1e-07
- CPD0-2121: symbol met_578; initial 1e-07
- CPD0-2123: symbol met_579; initial 1e-07
- CPD0-2184: symbol met_580; initial 1e-07
- CPD0-2224: symbol met_581; initial 1e-07
- CPD0-2231: symbol met_582; initial 1e-07
- CPD0-2232: symbol met_583; initial 1e-07
- CPD0-2244: symbol met_584; initial 1e-07
- CPD0-2362: symbol met_585; initial 1e-07
- CPD0-2363: symbol met_586; initial 1e-07
- CPD0-2364: symbol met_587; initial 1e-07
- CPD0-2365: symbol met_588; initial 1e-07
- CPD0-2461: symbol met_589; initial 1e-07
- CPD0-2482: symbol met_590; initial 1e-07
- CPD0-2483: symbol met_591; initial 1e-07
- CPD0-2499: symbol met_592; initial 1e-07
- CPD0-2501: symbol met_593; initial 1e-07
- CPD0-881: symbol met_594; initial 1e-07
- CPD0-882: symbol met_595; initial 1e-07
- CPD0-915: symbol met_596; initial 1e-07
- CPD1G-277: symbol met_597; initial 1e-07
- CPD1G-332: symbol met_598; initial 1e-07
- CPDMETA-13650: symbol met_599; initial 1e-07
- CPDQT-520: symbol met_600; initial 1e-07
- CROTONYL-COA: symbol met_601; initial 1e-07
- CTP: initial 1e-07
- CYS: initial 1e-07
- CYS-GLY: symbol met_604; initial 1e-07
- CYSTINE: initial 1e-07
- CYTIDINE: initial 1e-07
- Cerotoyl-ACPs: symbol met_607; initial 1e-07
- Cytochromes-C-Oxidized: symbol met_608; initial 1e-07
- Cytochromes-C-Reduced: symbol met_609; initial 1e-07
- Cytochromes-C552-Ox: symbol met_610; initial 1e-07
- Cytochromes-C552-Red: symbol met_611; initial 1e-07
- Cytochromes-c3-Oxidized: symbol met_612; initial 1e-07
- Cytochromes-c3-Reduced: symbol met_613; initial 1e-07
- D-5-Monosubstituted-Hydantoins: symbol met_614; initial 1e-07
- D-6-P-GLUCONO-DELTA-LACTONE: symbol met_615; initial 1e-07
- D-ALA-D-ALA: symbol met_616; initial 1e-07
- D-ALANINE: symbol met_617; initial 1e-07
- D-ALTRONATE: symbol met_618; initial 1e-07
- D-ERYTHRO-IMIDAZOLE-GLYCEROL-P: symbol met_619; initial 1e-07
- D-GALACTOSAMINE-6-PHOSPHATE: symbol met_620; initial 1e-07
- D-GLT: symbol met_621; initial 1e-07
- D-GLUCARATE: symbol met_622; initial 1e-07
- D-GLUCURONOLACTONE: symbol met_623; initial 1e-07
- D-Galactopyranuronate: symbol met_624; initial 1e-07
- D-Glucopyranuronate: symbol met_625; initial 1e-07
- D-MANNONATE: symbol met_626; initial 1e-07